Regulator: HNRNPK (heterogeneous nuclear ribonucleoprotein K)
Species: Homo sapiens
Database: CollecTRI2
Regulator class: candidate transcription cofactor
Content: signed links from curated resources and from text mining of abstracts (ExTRI2); counts in brackets are statements of an increase or a decrease

Activated targets (76):
- XIAP (X-linked inhibitor of apoptosis): ExTRI2; PMID 28756806, 23455382, 30444036
- SRC (SRC proto-oncogene, non-receptor tyrosine kinase): ExTRI2 (2 up, 1 down); PMID 18441016, 20499280, 17178840
- SLC1A2 (solute carrier family 1 member 2): ExTRI2; PMID 19323997
- CDKN1A (cyclin dependent kinase inhibitor 1A): ExTRI2 (5 up, 1 down); PMID 19249676, 22825850, 24857549, 15671036, 18472002, 26412324, 30476680, 30272263 and 1 more
- ALOX15 (arachidonate 15-lipoxygenase): ExTRI2; PMID 33660773
- RUNX1 (RUNX family transcription factor 1): ExTRI2; PMID 36518526
- UCP2 (uncoupling protein 2): ExTRI2 (4 up, 0 down); PMID 24642125, 22359684
- HMOX1 (heme oxygenase 1): ExTRI2; PMID 28228215
- CCND1 (cyclin D1): ExTRI2 (2 up, 0 down); PMID 36736887, 27862976, 30444036
- IL18 (interleukin 18): ExTRI2; PMID 33269646
- TFF1 (trefoil factor 1): ExTRI2; PMID 8089172
- RFX3 (regulatory factor X3): ExTRI2 (2 up, 0 down); PMID 35416616
- MIR122 (microRNA 122): ExTRI2; PMID 26330540
- NFATC1 (nuclear factor of activated T cells 1): ExTRI2; PMID 26638989
- CD19 (CD19 molecule): ExTRI2; PMID 9677424
- LGR6 (leucine rich repeat containing G protein-coupled receptor 6): ExTRI2 (2 up, 0 down); PMID 37558690
- ELF2 (E74 like ETS transcription factor 2): ExTRI2; PMID 37248433
- JUND (JunD proto-oncogene, AP-1 transcription factor subunit): ExTRI2; PMID 31178390
- TYMP (thymidine phosphorylase): ExTRI2 (3 up, 0 down); PMID 18559600, 19330019
- POT1 (protection of telomeres 1): ExTRI2 (2 up, 0 down); PMID 24631651, 31121493
- MYD88 (MYD88 innate immune signal transduction adaptor): ExTRI2 (3 up, 0 down); PMID 36317879
- MYLIP (myosin regulatory light chain interacting protein): ExTRI2; PMID 16619033
- BAX (BCL2 associated X, apoptosis regulator): ExTRI2; PMID 37499769
- LAPTM5 (lysosomal protein transmembrane 5): ExTRI2; PMID 35091468
- SLC22A6 (solute carrier family 22 member 6): ExTRI2; PMID 31724834
- MICAL2 (microtubule associated monooxygenase, calponin and LIM domain containing 2): ExTRI2 (4 up, 0 down); PMID 35461306
- SPIN1 (spindlin 1): ExTRI2 (2 up, 0 down); PMID 36736887
- XAF1 (XIAP associated factor 1): ExTRI2; PMID 27862976
- VIM (vimentin): ExTRI2 (4 up, 0 down); PMID 35461306, 37499769, 31492158
- PPP3CA (protein phosphatase 3 catalytic subunit alpha): ExTRI2; PMID 31519929
- ESR1 (estrogen receptor 1): ExTRI2 (2 up, 0 down); PMID 33806648, 8089172
- TP53 (tumor protein p53): ExTRI2 (9 up, 1 down); PMID 32449427, 23549171, 22825850, 23343766, 18472002, 23092970, 36077109, 37499769 and 2 more
- DBP (D-box binding PAR bZIP transcription factor): ExTRI2 (2 up, 0 down); PMID 31907279
- SRSF1 (serine and arginine rich splicing factor 1): ExTRI2; PMID 31857793
- MBP (myelin basic protein): ExTRI2; PMID 21357748
- YAP1 (Yes1 associated transcriptional regulator): ExTRI2 (4 up, 0 down); PMID 35122073, 34314754, 31187136
- CASP1 (caspase 1): ExTRI2; PMID 33269646
- MMP2 (matrix metallopeptidase 2): ExTRI2 (2 up, 0 down); PMID 28335083, 30444036
- PER3 (period circadian regulator 3): ExTRI2; PMID 25581122
- CLCN3 (Cl-/H+ antiporter 3): ExTRI2; PMID 36439880
- TAS2R64P (taste 2 receptor member 64, pseudogene): ExTRI2; PMID 33806648
- GAST (gastrin): ExTRI2; PMID 17928403
- EGFL7 (EGF like domain multiple 7): ExTRI2; PMID 35503397
- MYC (MYC proto-oncogene, bHLH transcription factor): ExTRI2 (16 up, 0 down); PMID 30599408, 8650178, 36329064, 7876260, 31519929, 10369774, 36334628, 20499280 and 12 more
- G0S2 (G0/G1 switch 2): ExTRI2; PMID 27862976
- EGR1 (early growth response 1): ExTRI2; PMID 23857582, 34820504, 21233203
- SLC6A4 (solute carrier family 6 member 4): ExTRI2; PMID 23798440
- AIRE (autoimmune regulator): ExTRI2; PMID 26168014
- VEGFA (vascular endothelial growth factor A): ExTRI2 (4 up, 0 down); PMID 17581920, 21466159, 37877615, 18295448, 34484864, 31757995
- FGFBP1 (fibroblast growth factor binding protein 1): ExTRI2; PMID 31519929
- PTGS2 (prostaglandin-endoperoxide synthase 2): ExTRI2 (2 up, 0 down); PMID 18854308
- SMAD7 (SMAD family member 7): ExTRI2; PMID 37721570
- PICSAR (P38 inhibited cutaneous squamous cell carcinoma associated lincRNA): ExTRI2; PMID 35491694
- PDXK (pyridoxal kinase): ExTRI2; PMID 32217695
- MIR223 (microRNA 223): ExTRI2; PMID 28423622
- MAPK1 (mitogen-activated protein kinase 1): ExTRI2; PMID 29724888, 31164884
- ERCC4 (ERCC excision repair 4, endonuclease catalytic subunit): ExTRI2; PMID 27862976
- CDK6 (cyclin dependent kinase 6): ExTRI2; PMID 27568568
- PTOV1 (PTOV1 extended AT-hook containing adaptor protein): ExTRI2; PMID 28228215
- RASGRP1 (RAS guanyl releasing protein 1): ExTRI2; PMID 31164884
- TARDBP (TAR DNA binding protein): ExTRI2; PMID 25410660
- CFLAR (CASP8 and FADD like apoptosis regulator): ExTRI2; PMID 29724888
- KRAS (KRas proto-oncogene, GTPase): ExTRI2; PMID 28570076
- RRM2 (ribonucleotide reductase regulatory subunit M2): ExTRI2; PMID 35895140
- EGFR (epidermal growth factor receptor): ExTRI2; PMID 31519929
- LDLR (low density lipoprotein receptor): ExTRI2 (6 up, 0 down); PMID 20371611
- UHRF1 (ubiquitin like with PHD and ring finger domains 1): ExTRI2; PMID 31121493
- NUF2 (NUF2 component of NDC80 kinetochore complex): ExTRI2 (3 up, 0 down); PMID 25701787, 32217695
- GSN (gelsolin): ExTRI2; PMID 30771276
- SERPINE1 (serpin family E member 1): ExTRI2; PMID 34452628
- IL1B (interleukin 1 beta): ExTRI2; PMID 33269646
- CCNL2 (cyclin L2): ExTRI2; PMID 31519929
- SNAI1 (snail family transcriptional repressor 1): ExTRI2 (2 up, 0 down); PMID 35461306
- IL2 (interleukin 2): ExTRI2; PMID 19880579
- OPRM1 (opioid receptor mu 1): ExTRI2 (2 up, 0 down); PMID 18453338, 27292014
- CAPN2 (calpain 2): ExTRI2; PMID 33731671

Repressed targets (34):
- AGT (angiotensinogen): ExTRI2, NTNU Curated (0 up, 4 down); PMID 16837467, 23609310, 25497182
- AR (androgen receptor): ExTRI2 (1 up, 1 down); PMID 24626777, 19258514, 24236111
- BGLAP (bone gamma-carboxyglutamate protein): ExTRI2, NTNU Curated (1 up, 10 down); PMID 15361071, 36735291
- BMP2 (bone morphogenetic protein 2): ExTRI2; PMID 36134711
- CD40LG (CD40 ligand): ExTRI2; PMID 34707498
- CDH1 (cadherin 1): ExTRI2 (0 up, 3 down); PMID 35461306, 31492158
- CEBPA (CCAAT enhancer binding protein alpha): ExTRI2 (1 up, 2 down); PMID 26412324, 38008244, 30476680
- CTNNB1 (catenin beta 1): ExTRI2; PMID 31110205
- CXCL10 (C-X-C motif chemokine ligand 10): ExTRI2; PMID 34914972
- DUSP1 (dual specificity phosphatase 1): ExTRI2 (1 up, 1 down); PMID 32866608
- G6PD (glucose-6-phosphate dehydrogenase): ExTRI2 (2 up, 6 down); PMID 23631859, 24352616
- HDAC6 (histone deacetylase 6): ExTRI2 (0 up, 2 down); PMID 30106132
- HIF1A (hypoxia inducible factor 1 subunit alpha): ExTRI2 (0 up, 2 down); PMID 36127325
- HSF1 (heat shock transcription factor 1): ExTRI2 (0 up, 3 down); PMID 28592492
- HSPA4 (heat shock protein family A (Hsp70) member 4): ExTRI2; PMID 28592492
- HSPB1 (heat shock protein family B (small) member 1): ExTRI2; PMID 28592492
- HSPH1 (heat shock protein family H (Hsp110) member 1): ExTRI2; PMID 27491955
- MIR147A (microRNA 147a): ExTRI2; PMID 33731671
- MMP12 (matrix metallopeptidase 12): ExTRI2 (4 up, 1 down); PMID 24885469, 31110205
- MYOG (myogenin): ExTRI2 (1 up, 2 down); PMID 35008534, 29898807
- NFE2L2 (NFE2 like bZIP transcription factor 2): ExTRI2; PMID 28324005, 28334913
- PAQR4 (progestin and adipoQ receptor family member 4): ExTRI2; PMID 35491694
- PLK1 (polo like kinase 1): ExTRI2 (2 up, 1 down); PMID 28708135
- RBM4 (RNA binding motif protein 4): ExTRI2; PMID 37415951
- SHH (sonic hedgehog signaling molecule): ExTRI2 (1 up, 1 down); PMID 31395945
- SOX2 (SRY-box transcription factor 2): ExTRI2; PMID 34742742, 30397178
- SPI1 (Spi-1 proto-oncogene): ExTRI2; PMID 38008244
- SPN (sialophorin): ExTRI2, NTNU Curated (0 up, 3 down); PMID 12411317
- TIA1 (TIA1 cytotoxic granule associated RNA binding protein): ExTRI2; PMID 23843646
- TRAF3IP2 (TRAF3 interacting protein 2): ExTRI2; PMID 35897085
- TWIST1 (twist family bHLH transcription factor 1): ExTRI2; PMID 31110205
- VAV1 (vav guanine nucleotide exchange factor 1): ExTRI2; PMID 19880579
- WASL (WASP like actin nucleation promoting factor): ExTRI2; PMID 16574661
- XIST (X inactive specific transcript): ExTRI2 (0 up, 2 down); PMID 29220657, 32813011

Targets with no sign in the literature, given a positive sign by the database's default rules (32):
- MRPL33 (mitochondrial ribosomal protein L33): ExTRI2; PMID 28869607
- CASP3 (caspase 3): ExTRI2; PMID 29724888
- POU5F1 (POU class 5 homeobox 1): ExTRI2; PMID 31021473
- EIF4E (eukaryotic translation initiation factor 4E): ExTRI2; PMID 16024782, 20499280
- NOS2 (nitric oxide synthase 2): ExTRI2; PMID 19669598
- BECN1 (beclin 1): ExTRI2; PMID 35038545
- ERBB2 (erb-b2 receptor tyrosine kinase 2): ExTRI2; PMID 22899247
- CDH2 (cadherin 2): ExTRI2; PMID 24148886
- TH (tyrosine hydroxylase): ExTRI2; PMID 25493445
- MMP7 (matrix metallopeptidase 7): ExTRI2; PMID 30444036
- CD44 (CD44 molecule (IN blood group)): ExTRI2; PMID 31857793, 38167153
- ITGAM (integrin subunit alpha M): ExTRI2; PMID 25005557
- REXO1 (RNA exonuclease 1 homolog): ExTRI2; PMID 36649868
- NR1I2 (nuclear receptor subfamily 1 group I member 2): ExTRI2; PMID 26586566
- CGA (glycoprotein hormones, alpha polypeptide): ExTRI2; PMID 12177069
- CCL20 (C-C motif chemokine ligand 20): ExTRI2; PMID 34418240
- GSK3B (glycogen synthase kinase 3 beta): ExTRI2; PMID 29724888
- CASP8 (caspase 8): ExTRI2; PMID 29724888
- MAP3K7 (mitogen-activated protein kinase kinase kinase 7): ExTRI2; PMID 24751651
- SYNGAP1 (synaptic Ras GTPase activating protein 1): ExTRI2; PMID 36261283
- ZFP36 (ZFP36 zinc finger CCCH-type): ExTRI2; PMID 23857582
- HOTAIRM1 (HOXA transcript antisense RNA, myeloid-specific 1): ExTRI2; PMID 32661334
- DEPDC1 (DEP domain containing 1): ExTRI2; PMID 34741030
- GADD45A (growth arrest and DNA damage inducible alpha): ExTRI2; PMID 36617174
- ZEB1 (zinc finger E-box binding homeobox 1): ExTRI2; PMID 31927328
- OLMALINC (oligodendrocyte maturation-associated long intergenic non-coding RNA): ExTRI2; PMID 33731671
- BCL2L1 (BCL2 like 1): ExTRI2; PMID 27851963
- FGFR2 (fibroblast growth factor receptor 2): ExTRI2; PMID 33891563
- KLF4 (KLF transcription factor 4): ExTRI2; PMID 34820504
- RN7SK (RNA component of 7SK nuclear ribonucleoprotein): ExTRI2; PMID 17456562
- HDLBP (high density lipoprotein binding protein): ExTRI2; PMID 10657246
- LPIN1 (lipin 1): ExTRI2; PMID 29530978
